Pyridoxine 5'-phosphate biosynthesis in Yersinia pseudotuberculosis serotype IB (strain PB1/+)

Class: Cofactor biosynthesis

Sub-pathway: pyridoxine 5'-phosphate from D-erythrose 4-phosphate
Step 2 of 5: Erythronate-4-phosphate dehydrogenase, gene pdxB (YPTS_2715), UniProt B2K8H7, EC 1.1.1.290
  4-phospho-D-erythronate + NAD(+) = (R)-3-hydroxy-2-oxo-4-phosphooxybutanoate + NADH + H(+) [RHEA:18829]
  Location: Cytoplasm
  Function: Catalyzes the oxidation of erythronate-4-phosphate to 3-hydroxy-2-oxo-4-phosphonooxybutanoate.
  Evidence for the pathway: by sequence model
Step 3 of 5: Phosphoserine aminotransferase, gene serC (YPTS_1515), UniProt B2KA22, EC 2.6.1.52
  O-phospho-L-serine + 2-oxoglutarate = 3-phosphooxypyruvate + L-glutamate [RHEA:14329]
  4-(phosphooxy)-L-threonine + 2-oxoglutarate = (R)-3-hydroxy-2-oxo-4-phosphooxybutanoate + L-glutamate [RHEA:16573]
  Cofactors: pyridoxal 5'-phosphate
  Location: Cytoplasm
  Function: Catalyzes the reversible conversion of 3-phosphohydroxypyruvate to phosphoserine and of 3-hydroxy-2-oxo-4-phosphonooxybutanoate to phosphohydroxythreonine.
  Evidence for the pathway: by sequence model
Step 4 of 5: 4-hydroxythreonine-4-phosphate dehydrogenase, gene pdxA (YPTS_0657), UniProt B2K488, EC 1.1.1.262
  4-(phosphooxy)-L-threonine + NAD(+) = 3-amino-2-oxopropyl phosphate + CO2 + NADH [RHEA:32275]
  Cofactors: Zn(2+), Mg(2+), Co(2+)
  Location: Cytoplasm
  Evidence for the pathway: by sequence model
